# Macular Degeneration, Age-Related, 1
Organism: Homo sapiens
Source: DisGeNet, disease

Members (5):
1. APOE, CFHR1, CFHR3, HMCN1, PLEKHA1